MNXR205037: reaction in the MetaNetX namespace

Reaction: 1-Acylglycerol-VLDL-Pool [side 1] = 1-Acylglycerol-VLDL-Pool [side 2]
Mass and charge balanced. Transport between compartments.

The same reaction in each source database:
- VMH HMR_0009: 1-Acylglycerol-VLDL-Pool [extracellular] => 1-Acylglycerol-VLDL-Pool [cytosol]
